EC 3.1.3.95: phosphatidylinositol-3,5-bisphosphate 3-phosphatase (BRENDA)
KEGG pathways: Inositol phosphate metabolism
MetaCyc pathways: 3-phosphoinositide biosynthesis; 3-phosphoinositide degradation; D-myo-inositol-5-phosphate metabolism; phosphatidylinositol biosynthesis I (bacteria)

Schaletzky, J.; Dove, S.K.; Short, B.; Lorenzo, O.; Clague, M.J.; Barr, F.A. Phosphatidylinositol-5-phosphate activation and conserved substrate specificity of the myotubularin phosphatidylinositol 3-phosphatases (2003), Curr. Biol., 13, 504-509.
Organisms: Homo sapiens
Protein: MTMR6 (Q9Y217) (isoform MTMR6)
Substrates and products: 1-phosphatidyl-1D-myo-inositol 3,5-bisphosphate + H2O -> 1-phosphatidyl-1D-myo-inositol 5-phosphate + phosphate (product: product causes myotubularin MTM1 to form a heptameric ring that is 12.5 nm in diameter, and it is a specific allosteric activator of myotubularin MTM1, and myotubularin-related proteins MTMR3 and MTMR6); 1-phosphatidyl-1D-myo-inositol 3-phosphate + H2O -> 1-phosphatidyl-1D-myo-inositol + phosphate; isoform MTMR6 shows similar activity with substrates 1-phosphatidyl-1D-myo-inositol 3,5-bisphosphate and 1-phosphatidyl-1D-myo-inositol 3-phosphate
Activators (+): 1-phosphatidyl-1D-myo-inositol 5-phosphate (reaction product, acts as a specific allosteric activator of myotubularin MTM1, and myotubularin-related proteins MTMR3 and MTMR6)
Names used: MTMR6; myotubularin-related protein 6

Tronchere, H.; Laporte, J.; Pendaries, C.; Chaussade, C.; Liaubet, L.; Pirola, L.; Mandel, J.L.; Payrastre, B. Production of phosphatidylinositol 5-phosphate by the phosphoinositide 3-phosphatase myotubularin in mammalian cells (2004), J. Biol. Chem., 279, 7304-7312.
Organisms: Homo sapiens
Protein: MTM1 (Q13496) (isoform MTM1)
Substrates and products: 1-phosphatidyl-1D-myo-inositol 3,5-bisphosphate + H2O -> 1-phosphatidyl-1D-myo-inositol 5-phosphate + phosphate (product: isoform MTM1 can hydrolyze phosphatidylinositol 3,5-bisphosphate both in vitro and in mammalian cells); isoform MTM1 additionally hydrolyzes 1-phosphatidyl-1D-myo-inositol 3-phosphate, reaction of EC 3.1.3.64
Function: physiological function (in L6 myotubes overexpressing isoform MTM1, hyperosmotic shock induces an increase in the mass level of 1-phosphatidyl-1D-myo-inositol 5-phosphate that is reduced by 50% upon overexpression of the MTM1 inactive mutant D278A)
Variants: C375S (complete loss of activity)
Application: medicine (mutations in the MTM1 gene are associated with theX-linked myotubular myopathy)
Names used: MTM1

Robinson, F.L.; Dixon, J.E. The phosphoinositide-3-phosphatase MTMR2 associates with MTMR13, a membrane-associated pseudophosphatase also mutated in type 4B Charcot-Marie-tooth disease (2005), J. Biol. Chem., 280, 31699-31707.
Organisms: Homo sapiens
Protein: MTMR2 (Q13614) (isoform MTMR2)
Function: physiological function (endogenous isoform MTMR2 and myotubularin-related protein MTMR13 proteins are associated in human embryonic kidney 293 cells. MTMR2-MTMR13 association is mediated by coiled-coil sequences present in each protein. Loss of MTMR13 function in Charcot-Marie-Tooth disease type 4B patients may lead to alterations in MTMR2 function and subsequent alterations in 3-phosphoinositide signaling)
Localisation: cytosol (isoform MTMR2 and myotubularin-related protein MTMR13 cofractionate in both a light membrane fraction and a cytosolic fraction); membrane (isoform MTMR2 and myotubularin-related protein MTMR13 cofractionate in both a light membrane fraction and a cytosolic fraction. MTMR13 membrane association is mediated by the segment of the protein which contains the pseudophosphatase domain)
Source tissue: HEK-293 cell
Application: medicine (loss of myotubularin-related protein MTMR13 function in Charcot-Marie-Tooth disease type 4B patients may lead to alterations in isoform MTMR2 function and subsequent alterations in 3-phosphoinositide signaling)

Walker, D.M.; Urbe, S.; Dove, S.K.; Tenza, D.; Raposo, G.; Clague, M.J. Characterization of MTMR3. an inositol lipid 3-phosphatase with novel substrate specificity (2001), Curr. Biol., 11, 1600-1605.
Organisms: Homo sapiens
Protein: MTMR3 (Q13615)
Substrates and products: 1-phosphatidyl-1D-myo-inositol 3,5-bisphosphate + H2O -> 1-phosphatidyl-1D-myo-inositol 5-phosphate + phosphate (the enzyme also has the activity of EC 3.1.3.64 (phosphatidylinositol-3-phosphatase))
Variants: C413S (catalytically inactive mutant. Overexpression of a catalytically dead MTMR3 (C413S) in mammalian cells induces a striking formation of vacuolar compartments that enclose membranous structures that are highly concentrated in mutant proteins)
Cloning: heterologously expressed in Saccharomyces cerevisiae
Names used: MTMR; MTMR3; myotubularin-related protein 3; PtdIns-3,5-P2 3-Ptase

Oppelt, A.; Lobert, V.H.; Haglund, K.; Mackey, A.M.; Rameh, L.E.; Liest?l, K.; Schink, K.O.; Pedersen, N.M.; Wenzel, E.M.; Haugsten, E.M.; Brech, A.; Rusten, T.E.; Stenmark, H.; Wesche, J. Production of phosphatidylinositol 5-phosphate via PIKfyve and MTMR3 regulates cell migration (2013), EMBO Rep., 14, 57-64.
Organisms: Homo sapiens
Substrates and products: 1-phosphatidyl-1D-myo-inositol 3,5-bisphosphate + H2O -> 1-phosphatidyl-1D-myo-inositol 5-phosphate + phosphate (product: product stimulates cell migration); 1-phosphatidyl-1D-myo-inositol 3-phosphate + H2O -> 1-phosphatidyl-1D-myo-inositol + phosphate
Function: physiological function (on depletion of isoform MTMR3 by RNAi, BJ cells are unable to migrate into the wound and show a significant decrease in velocity of about 60% and a decrease in persistence. While 80% of control cells present actin fibres perpendicular to the wound, only 52% of the cells show this on MTMR3 depletion)
Source tissue: fibroblast
Variants: C413S (mutant without catalytic activity, mutant is unable to rescue the RNAi-knockdown phenotype, indicating that isoform MTMR3 acts enzymatically on phosphoinositides during cell migration)
Names used: MTMR3

Berger, P.; Bonneick, S.; Willi, S.; Wymann, M.; Suter, U. Loss of phosphatase activity in myotubularin-related protein 2 is associated with Charcot-Marie-Tooth disease type 4B1 (2002), Hum. Mol. Genet., 11, 1569-1579.
Organisms: Mus musculus
Protein: Mtmr2 (Q9Z2D1) (isoform MTMR2)
Substrates and products: 1-phosphatidyl-1D-myo-inositol 3,5-bisphosphate + H2O -> 1-phosphatidyl-1D-myo-inositol 5-phosphate + phosphate (product: no product: phosphatidylinositol); 1-phosphatidyl-1D-myo-inositol 3-phosphate + H2O -> 1-phosphatidyl-1D-myo-inositol + phosphate (4fold lower rate of dephosphorylation compared with 1-phosphatidyl-1D-myo-inositol 3,5-bisphosphate)
Function: physiological function (mutations in the gene encoding myotubularin-related protein MTMR2 are responsible for autosomal recessive Charcot-Marie-Tooth disease type 4B1. The known disease-associated MTMR2 mutations lead to dramatically reduced phosphatase activity)
Source tissue: neuron (particularly high expression)
Variants: DELTAF494-E531 (recessive Charcot-Marie-Tooth disease type 4B1 related mutation, almost complete loss of activity); E276X (recessive Charcot-Marie-Tooth disease type 4B1 related mutation, almost complete loss of activity); G103E (less than 5% residual activity); Q426X (recessive Charcot-Marie-Tooth disease type 4B1 related mutation, almost complete loss of activity); Q482X (recessive Charcot-Marie-Tooth disease type 4B1 related mutation, almost complete loss of activity); Y579Stop (recessive Charcot-Marie-Tooth disease type 4B1 related mutation, almost complete loss of activity)
pH optimum: 7-7.5
Names used: MTMR2

Tsujita, K.; Itoh, T.; Ijuin, T.; Yamamoto, A.; Shisheva, A.; Laporte, J.; Takenawa, T. Myotubularin regulates the function of the late endosome through the gram domain-phosphatidylinositol 3,5-bisphosphate interaction (2004), J. Biol. Chem., 279, 13817-13824.
Organisms: Homo sapiens
Substrates and products: 1-phosphatidyl-1D-myo-inositol 3,5-bisphosphate + H2O -> 1-phosphatidyl-1D-myo-inositol 5-phosphate + phosphate (substrate binds most strongly to the GRAM domain of isoform MTMR2)
Names used: MTMR2

Zou, J.; Zhang, C.; Marjanovic, J.; Kisseleva, M.V.; Majerus, P.W.; Wilson, M.P. Myotubularin-related protein (MTMR) 9 determines the enzymatic activity, substrate specificity, and role in autophagy of MTMR8 (2012), Proc. Natl. Acad. Sci. USA, 109, 9539-9544.
Organisms: Homo sapiens
Protein: MTMR8 (Q96EF0), MTMR6 (Q9Y217) (MTMR8 (Q96EF0): isoform MTMR8; MTMR6 (Q9Y217): isoform MTMR6)
Substrates and products: 1-phosphatidyl-1D-myo-inositol 3,5-bisphosphate + H2O -> 1-phosphatidyl-1D-myo-inositol 5-phosphate + phosphate (presence of catalytically inactive MTMR9 increases the enzymatic activity of isoform MTMR6 toward 1-phosphatidyl-1D-myo-inositol 3,5-bisphosphate by over 30fold); 1-phosphatidyl-1D-myo-inositol 3,5-bisphosphate + H2O -> 1-phosphatidyl-1D-myo-inositol 5-phosphate + phosphate (presence of catalytically inactive MTMR9 increases the enzymatic activity of isoform MTMR8 toward 1-phosphatidyl-1D-myo-inositol 3,5-bisphosphate by 1.4fold); 1-phosphatidyl-1D-myo-inositol 3-phosphate + H2O -> 1-phosphatidyl-1D-myo-inositol + phosphate (presence of catalytically inactive MTMR9 increases the enzymatic activity of isoform MTMR6 toward 1-phosphatidyl-1D-myo-inositol 3-phosphate by 2fold); 1-phosphatidyl-1D-myo-inositol 3-phosphate + H2O -> 1-phosphatidyl-1D-myo-inositol + phosphate (presence of catalytically inactive MTMR9 increases the enzymatic activity of isoform MTMR8 toward 1-phosphatidyl-1D-myo-inositol 3-phosphate by 4fold)
Function: physiological function (complex formation between the active isoform MTMR6 and catalytically inactive MTMR9 increases its catalytic activity and alters its substrate specificity. The MTMR6/MTMR9 complex prefers 1-phosphatidyl-1D-myo-inositol 3,5-bisphosphate as substrate. Presence of MTMR9 increases the enzymatic activity of MTMR6 toward 1-phosphatidyl-1D-myo-inositol 3,5-bisphosphate by over 30fold, and enhances the activity toward 1-phosphatidyl-1D-myo-inositol 3-phosphate by only 2fold. In cells, the MTMR6/R9 complex significantly increases the cellular levels of 1-phosphatidyl-1D-myo-inositol 3-phosphate, the product of 1-phosphatidyl-1D-myo-inositol 3-phosphate dephosphorylation); physiological function (complex formation between the active isoform MTMR6 and catalytically inactive MTMR9 increases its catalytic activity and alters its substrate specificity. The MTMR6/MTMR9 complex prefers 1-phosphatidyl-1D-myo-inositol 3-phosphate as substrate. Presence of MTMR9 increases the enzymatic activity of MTMR8 toward 1-phosphatidyl-1D-myo-inositol 3,5-bisphosphate by 1.4fold, and enhances the activity toward 1-phosphatidyl-1D-myo-inositol 3-phosphate by 4fold. In cells, the MTMR8/R9 complex reduces the cellular levels of 1-phosphatidyl-1D-myo-inositol 3-phosphate)
Names used: MTMR6; MTMR8

Yoo, K.Y.; Son, J.Y.; Lee, J.U.; Shin, W.; Im, D.W.; Kim, S.J.; Ryu, S.E.; Heo, Y.S. Structure of the catalytic phosphatase domain of MTMR8 implications for dimerization, membrane association and reversible oxidation (2015), Acta Crystallogr. Sect. D, 71, 1528-1539 .
Organisms: Homo sapiens
Natural substrates and products: 1-phosphatidyl-1D-myo-inositol 3,5-bisphosphate + H2O -> 1-phosphatidyl-1D-myo-inositol 5-phosphate + phosphate; 1-phosphatidyl-1D-myo-inositol 3-phosphate + H2O -> 1-phosphatidyl-1D-myo-inositol + phosphate
Inhibitors (-): H2O2 (complete inhibition at 20 mM)
Variants: A253K (the mutation enhances the kcat/Km value by 49% compared to the wild type enzyme); C338S (inactive); K255A (the mutation reduces the kcat/Km value by 66% compared to the wild type enzyme)
Subunits: x * 40000, GST-tagged enzyme, SDS-PAGE
Crystal structure: isoform MTMR8 phosphatase domain, hanging drop vapor diffusion method, using 10 mM N-(2-acetamido)iminodiacetic acid, 1.0 M ammonium phosphate dibasic pH 6.5 at 20°C
Cloning: expressed in Escherichia coli
Purification: glutathione-agarose column chromatography
Names used: MTMR8; myotubularin-related protein 8

Bong, S.M.; Yang, S.W.; Choi, J.W.; Kim, S.J.; Lee, B.I. Crystallization and preliminary X-ray crystallographic analysis of human myotubularin-related protein 1 (2015), Acta Crystallogr. Sect. F, 71, 261-265 .
Organisms: Homo sapiens
Natural substrates and products: 1-phosphatidyl-1D-myo-inositol 3,5-bisphosphate + H2O -> 1-phosphatidyl-1D-myo-inositol 5-phosphate + phosphate; 1-phosphatidyl-1D-myo-inositol 3-phosphate + H2O -> 1-phosphatidyl-1D-myo-inositol + phosphate
Subunits: monomer (1 * 50000, His-tagged enzyme, SDS-PAGE)
Molecular weight: 69000 Da (dynamic light-scattering)
Crystal structure: sitting drop vapor diffusion method, using 100 mM Na HEPES pH 7.0, 15% (w/v) polyethylene glycol 20000
Cloning: expressed in Escherichia coli Rosetta2 (DE3) cells
Purification: Ni-NTA agarose resin column chromatography and Superdex 200 gel filtration
Names used: MTMR1; myotubularin-related protein 1

Lv, Y.; Xue, L.; Cai, C.; Liu, Q.H.; Shen, J. Deficiency of myotubularin-related protein 14 influences body weight, metabolism, and inflammation in an age-dependent manner (2015), Cell Biosci., 5, 69 .
Organisms: Mus musculus
Natural substrates and products: 1-phosphatidyl-1D-myo-inositol 3,4-bisphosphate + H2O -> 1-phosphatidyl-1D-myo-inositol 4-phosphate + phosphate; 1-phosphatidyl-1D-myo-inositol 3,5-bisphosphate + H2O -> 1-phosphatidyl-1D-myo-inositol 5-phosphate + phosphate; 1-phosphatidyl-1D-myo-inositol 4,5-bisphosphate + H2O -> ?
Function: malfunction (isoform MTMR14 deletion induces overweight and adult obesity accompanied by chronic inflammation in an age-dependent manner)
Source tissue: fat body; heart; kidney; liver; muscle; placenta; testis
Names used: MTMR14; myotubularin-related protein 14

Hao, F.; Itoh, T.; Morita, E.; Shirahama-Noda, K.; Yoshimori, T.; Noda, T. The PtdIns3-phosphatase MTMR3 interacts with mTORC1 and suppresses its activity (2016), FEBS Lett., 590, 161-173 .
Organisms: Homo sapiens
Function: physiological function (overexpression of isoform MTMR3 inhibits the activity of the serine/threonine kinase complex mTORC1. Thus the enzyme regulates autophagy via its effect on mTORC1 activity)
Localisation: cytosol; Golgi apparatus
Variants: C413S (inactive)
Subunits: x * 150000, SDS-PAGE
Cloning: expressed in HEK-293T cells
Purification: Strep-Tactin Sepharose column chromatography
Names used: MTMR3; PtdIns3-phosphatase

Pham, H.Q.; Yoshioka, K.; Mohri, H.; Nakata, H.; Aki, S.; Ishimaru, K.; Takuwa, N.; Takuwa, Y. MTMR4, a phosphoinositide-specific 3-phosphatase, regulates TFEB activity and the endocytic and autophagic pathways (2018), Genes Cells, 23, 670-687 .
Organisms: Homo sapiens
Natural substrates and products: 1-phosphatidyl-1D-myo-inositol 3,5-bisphosphate + H2O -> 1-phosphatidyl-1D-myo-inositol 5-phosphate + phosphate
Function: malfunction (enzyme knockdown markedly suppresses the motility, fusion, and fission of phosphatidylinositol 3-phosphate-enriched structures, resulting in decreases in late endosomes, autophagosomes, and lysosomes, and enlargement of phosphatidylinositol 3-phosphate-enriched early and late endosomes. Enzyme knockdown impairs starvation-induced transcription factor-EB nuclear translocation and lysosome biogenesis)
Localisation: autophagosome; endosome
Source tissue: A-549 cell
Subunits: x * 150000, SDS-PAGE
Names used: MTMR4; myotubularin-related protein-4

St-Denis, N.; Gupta, G.D.; Lin, Z.Y.; Gonzalez-Badillo, B.; Pelletier, L.; Gingras, A.C. Myotubularin-related proteins 3 and 4 interact with polo-like kinase 1 and centrosomal protein of 55 kDa to ensure proper abscission (2015), Mol. Cell. Proteomics, 14, 946-960 .
Organisms: Homo sapiens
Natural substrates and products: 1-phosphatidyl-1D-myo-inositol 3,5-bisphosphate + H2O -> 1-phosphatidyl-1D-myo-inositol 5-phosphate + phosphate
Function: malfunction (both depletion and overexpression of either myotubularin-related protein 3 or myotubularin-related protein 4 results in abnormal midbody morphology and cytokinesis failure); physiological function (myotubularin-related proteins 3 and 4 interact with polo-like kinase 1 and centrosomal protein of 55000 Da to ensure proper abscission)
Source tissue: HEK-293T cell; HeLa cell; U2-OS cell
Subunits: heterodimer
Molecular weight: 133000 Da (gel filtration)
Purification: M2-FLAG magnetic bead chromatography
Names used: MTMR3; MTMR4; myotubularin-related protein 3; myotubularin-related protein 4

Bong, S.M.; Son, K.B.; Yang, S.W.; Park, J.W.; Cho, J.W.; Kim, K.T.; Kim, H.; Kim, S.J.; Kim, Y.J.; Lee, B.I. Crystal structure of human myotubularin-related protein 1 provides insight into the structural basis of substrate specificity (2016), PLoS ONE, 11, e0152611 .
Organisms: Homo sapiens
Protein: MTMR1 (Q13613)
Natural substrates and products: 1-phosphatidyl-1D-myo-inositol 3,5-bisphosphate + H2O -> 1-phosphatidyl-1D-myo-inositol 5-phosphate + phosphate; 1-phosphatidyl-1D-myo-inositol 5-phosphate + H2O -> 1-phosphatidyl-1D-myo-inositol + phosphate
Substrates and products: di-C8 phosphatidylinositol 3,5-bisphosphate + H2O -> ?; di-C8 phosphatidylinositol 5-phosphate + H2O -> ?
Variants: C438S (inactive); D443A (almost inactive); K285A (the mutation has little effect on the phosphatase activity compared to the wild type enzyme); K484A (the mutant exhibits no phosphatase activity); R444A (inactive); R444A/R480A (inactive); R480A (the mutant shows slightly reduced phosphatase activity compared to the wild type enzyme)
Subunits: monomer (dynamic light scattering)
Crystal structure: sitting drop vapor diffusion method, using 100 mM Na-HEPES (pH 7.0) and 15% (w/v) polyethylene glycol 20000
Cloning: expressed in Escherichia coli Rosetta 2(DE3) cells
Purification: Ni-NTA column chromatography
Names used: MTMR1; myotubularin-related protein 1